Reaction: Reduced acceptor (MNXM1102419) + glyoxylate (MNXM69) = glycolate (MNXM222) + Acceptor (MNXM8975)
Not balanced or not checked.
Compounds:
- Reduced acceptor (MNXM1102419; keggC:C00030)
- glyoxylate (MNXM69; chebi:36655), C2HO3, charge -1, SMILES O=CC(=O)[O-]
- glycolate (MNXM222; chebi:29805), C2H3O3, charge -1, SMILES O=C([O-])CO
- Acceptor (MNXM8975; keggC:C00028)

The same reaction in each source database:
- KEGG: Glycolate + Acceptor <=> Glyoxylate + Reduced acceptor

Names: glycolate:acceptor 2-oxidoreductase; glycolate dehydrogenase
EC numbers: 1.1.99.14 (glycolate dehydrogenase)
Source identifiers: KEGG R00476
MetaNetX MNXR189092
